MNXR166822: reaction in the MetaNetX namespace

Reaction: (+)-artemisinic alcohol (MNXM10742) + oxidized [NADPH--hemoprotein reductase] (MNXM1090406) + H2O (WATER) = reduced [NADPH--hemoprotein reductase] (MNXM1090405) + (+)-amorpha-4,11-diene (MNXM3912) + O2 (MNXM735438)
Not balanced or not checked.
Compounds:
- (+)-artemisinic alcohol (MNXM10742; chebi:64783), C15H24O, charge 0, SMILES C=C(CO)[C@@H]1CC[C@@H](C)[C@@H]2CCC(C)=C[C@@H]21
- oxidized [NADPH--hemoprotein reductase] (MNXM1090406; rheaG:11965)
- H2O (WATER; mnx:WATER), H2O, charge 0, SMILES [H]O[H]
- reduced [NADPH--hemoprotein reductase] (MNXM1090405; rheaG:11964)
- (+)-amorpha-4,11-diene (MNXM3912; chebi:52026), C15H24, charge 0, SMILES C=C(C)[C@@H]1CC[C@@H](C)[C@@H]2CCC(C)=C[C@@H]21
- O2 (MNXM735438; chebi:15379), O2, charge 0, SMILES O=O

The same reaction in each source database:
- Rhea 33003: (+)-amorpha-4,11-diene + reduced [NADPH--hemoprotein reductase] + O2 = (+)-artemisinic alcohol + oxidized [NADPH--hemoprotein reductase] + H2O + H(+)
